RHEA:47436: (2E,7Z)-hexadecadienoyl-CoA + H2O = (3S)-hydroxy-(7Z-hexadecenoyl)-CoA

Left side:
- (2E,7Z)-hexadecadienoyl-CoA [(2E,7Z)-hexadecadienoyl-CoA(4−)]: CHEBI:87717; formula C37H58N7O17P3S, charge -4; SMILES CCCCCCCC/C=C\CCC/C=C/C(=O)SCCNC(=O)CCNC(=O)[C@H](O)C(C)(C)COP(=O)([O-])OP(=O)([O-])OC[C@H]1O[C@@H](n2cnc3c(N)ncnc32)[C@H](O)[C@@H]1OP(=O)([O-])[O-]
- H2O [water]: CHEBI:15377; formula H2O, charge 0; SMILES O
Right side:
- (3S)-hydroxy-(7Z-hexadecenoyl)-CoA [(3S,7Z)-3-hydroxyhexadecenoyl-CoA(4−)]: CHEBI:87718; formula C37H60N7O18P3S, charge -4; SMILES CCCCCCCC/C=C\CCC[C@H](O)CC(=O)SCCNC(=O)CCNC(=O)[C@H](O)C(C)(C)COP(=O)([O-])OP(=O)([O-])OC[C@H]1O[C@@H](n2cnc3c(N)ncnc32)[C@H](O)[C@@H]1OP(=O)([O-])[O-]
Reaction SMILES (left to right): CCCCCCCC/C=C\CCC/C=C/C(=O)SCCNC(=O)CCNC(=O)[C@H](O)C(C)(C)COP(=O)([O-])OP(=O)([O-])OC[C@H]1O[C@@H](N2C=NC3=C2N=CN=C3N)[C@H](O)[C@@H]1OP(=O)([O-])[O-].[H]O[H]>>CCCCCCCC/C=C\CCC[C@H](O)CC(=O)SCCNC(=O)CCNC(=O)[C@H](O)C(C)(C)COP(=O)([O-])OP(=O)([O-])OC[C@H]1O[C@@H](N2C=NC3=C2N=CN=C3N)[C@H](O)[C@@H]1OP(=O)([O-])[O-]
Status: approved, chemically balanced.
Gene Ontology function: GO:0018812 3-hydroxyacyl-CoA dehydratase activity
Specific form of: a long-chain (3S)-3-hydroxy fatty acyl-CoA = a long-chain (2E)-enoyl-CoA + H2O (RHEA:78915)

Enzymes curated in Swiss-Prot (4 proteins, 4 organisms):
- Homo sapiens (Human): HADHA, Trifunctional enzyme subunit alpha, mitochondrial (P40939; physiological direction left-to-right; curator inference; PMID:1550553, PMID:38372965, PMID:8135828, PMID:8163672)
- Mus musculus (Mouse): Hadha, Trifunctional enzyme subunit alpha, mitochondrial (Q8BMS1; physiological direction left-to-right; by similarity)
- Rattus norvegicus (Rat): Hadha, Trifunctional enzyme subunit alpha, mitochondrial (Q64428; physiological direction left-to-right; by similarity)
- Sus scrofa (Pig): HADHA, Trifunctional enzyme subunit alpha, mitochondrial (Q29554; physiological direction left-to-right; by similarity)
